Pathway figure: Iron dyshomeostasis and ferroptosis in Alzheimer’s disease: Molecular mechanisms of cell death and novel therapeutic drugs and targets for AD
Paper: Iron dyshomeostasis and ferroptosis in Alzheimer’s disease: Molecular mechanisms of cell death and novel therapeutic drugs and targets for AD. Yuan Zhang, et al. Front Pharmacol. 2022;13:983623. PMC9523169, F3
Text mining of the figure suggests these Homo sapiens genes: HERC2, NCOA4, FTH1

Caption: Dysfunction of NCOA4-mediated ferritinophagy induced ferroptosis in AD. NCOA4 can release free iron by the autophagic degradation of ferritin. When cellular iron is overloaded, the binding of NCOA4 and HERC2 is enhanced. HERC2 mediates the degradation of NCOA4 in an ubiquitin-dependent manner, thereby suppressing the binding of NCOA4 and ferritin and inhibiting the release of iron and ferritin degradation by ferritinophagy. When cellular iron is insufficient, ferritin-containing iron combines with NCOA4 to form a complex through FTH1 subunit of ferritin, which mediates iron release from ferritin storage through the ferritinophagy pathway. However, the excessive Fe2+ content in cells transforms Fe2+ into Fe3+ through the Fenton reaction to generate ROS, which causes lipid peroxidation and oxidative stress and ultimately leads to ferroptosis.
